Reaction: nitrite + 6 Reduced-ferredoxins = 6 Oxidized-ferredoxins + NH4(+)
Not balanced or not checked.
Compounds:
- nitrite (MNXM107; chebi:16301), NO2, charge -1, SMILES O=N[O-]
- Reduced-ferredoxins (MNXM681091; seedM:cpd28082), Fe2S2*8, charge 5, SMILES [*][*][Fe+2]1([*][*])S[Fe+3]([*][*])([*][*])S1
- Oxidized-ferredoxins (MNXM588581; seedM:cpd27757), Fe2S2*8, charge 6, SMILES [*][*][Fe+3]1([*][*])S[Fe+3]([*][*])([*][*])S1
- NH4(+) (MNXM729302; chebi:28938), H4N, charge 1, SMILES [H][N+]([H])([H])[H]

The same reaction in each source database:
- ModelSEED: Nitrite + 6 Reduced-ferredoxins = NH3 + 6 Oxidized-ferredoxins

Names: RXN-1161; reac_644

Source identifiers: ModelSEED rxn30778
MetaNetX MNXR179406
